Organism: Mus musculus
Source: miRTarBase
Content: experimentally tested microRNA to target interactions; genes are those of the organism named

Repressed targets with strong evidence (1):
- Hoxa10 (homeobox A10): Luciferase reporter assay, Microarray, qRT-PCR, Western blot; PMID 23598412

Weak evidence from HITS-CLIP, PMID 21258322 (2):
- Tnfrsf11a (tumor necrosis factor receptor superfamily, member 11a, NFKB activator)
- Slc18b1 (solute carrier family 18, subfamily B, member 1)

Weak evidence from HITS-CLIP, PMID 23142080 (2):
- Slc10a5 (solute carrier family 10 (sodium/bile acid cotransporter family), member 5)
- Tstd2 (thiosulfate sulfurtransferase (rhodanese)-like domain containing 2)

Weak evidence from HITS-CLIP, PMID 25083871 (1):
- Hdac7 (histone deacetylase 7)

microRNA: mmu-miR-705
